Regulon: OhrR regulon
Species: Shewanella oneidensis MR-1
Database: CollecTF
Regulator gene: Q8EI70

Repressed targets (2):
Operon SO_0976 to SO_0977
  - SO_0976: site AATTAGATTGCGTGCAATCTAATT at NC_004347.2:1007584-1007607, qRT-PCR [RNA], PMID 25009841
  - SO_0977
